Regulated operon: proG
Organism: Bacillus subtilis 168
Source: DBTBS 4.1

Genes
Genes Synonyms Direction Genome position Function COG ID
proG yzcA + 1359454..1360272 COG0345E

Operon evidence: Genome analysis
Reference: Mathiopoulos C, et al. (1991)

Promoters

No Data

Terminator

Terminator sequence Absolute position Position from stop codon Free energy [kcal/mol] Downstream of
AACATGAATCCTTGAAAGAGGATTCTTTTTTTATCACTGA
     >>>>>>>>    <<<<<<<<
1360271..1360290
-1..18
-13.6
proG
